Organism: Homo sapiens

Regulation collected from pathway and interaction resources:
1. FGF21 (Fibroblast growth factor 21) represses transcription of [this gene product] [TransmiR; PMID 27905947]

Target: hsa-miR-33b*
Identifier: MIMAT0004811